Pathway figure: Metabolic requirements of protein and DNA methylation and protein acetylation
Paper: Metabolic Plasticity and Epithelial-Mesenchymal Transition. Timothy M. Thomson, et al. J Clin Med. 2019 Jul;8(7):967. PMC6678349, Figure 1

Caption: Metabolic requirements of protein and DNA methylation and protein acetylation. S-adenosyl-methionine (SAM) acts as a methyl donor for histone and DNA methylation. SAM is produced through one-carbon metabolism. Demethylation can require the tricarboxylic acid (TCA) cycle intermediate α-KG as a co-factor, and can be inhibited by other TCA cycle products: Succinate, fumarate or 2-hydroxyglutarate (2-HG). Histone demethylation by lysine-specific histone deacetylase 1 (LSD1) can also require the flavin adenine dinucleotide reduced form (FADH2), whose pools are dependent upon fatty acid oxidation and the TCA cycle. Histone acetylation requires acetyl-CoA, obtained from citrate or fatty acid oxidation in the TCA cycle. Histone deacetylation by sirtuin (SIRT) histone deacetylases is NAD+-dependent. NADH pools derive from multiple metabolic pathways, including glycolysis, pyruvate oxidation by pyruvate dehydrogenase (PDH), the TCA cycle, fatty acid oxidation, amino acid oxidation and OXPHOS. The metabolites involved in different pathways are shaded in different colors: Glycolysis (green), one carbon metabolism (yellow), pentose phosphate pathway (purple), TCA cycle (blue), NADH and FADH2 (pink) and glutaminolysis (orange).
